A lipid-related gene of Homo sapiens (LIPID MAPS Proteome Database).

Summary: This gene encodes a member of the phosphatidylinositol transfer protein family. The encoded cytoplasmic protein plays a role in multiple processes including cell signaling and lipid metabolism by facilitating the transfer of phosphatidylinositol between membrane compartments. Alternatively spliced transcript variants encoding multiple isoforms have been observed for this gene, and a pseudogene of this gene is located on the long arm of chromosome 1. [provided by RefSeq, May 2012]
Function: Phosphatidylinositol transfer proteins mediate the monomeric transport of lipids by shielding a lipid from the aqueous environment and binding the lipid in a hydrophobic cavity. Able to transfer phosphatidylinositol in vitro.
Similarity: Belongs to the PtdIns transfer protein family. PI transfer class IIB subfamily.
Subcellular Location: Cytoplasm .
Tissue Specificity: Ubiquitously expressed.
GO function: lipid binding (IEA); phosphatidylinositol transporter activity (IMP)
GO process: phospholipid transport (IMP); signal transduction (IMP)
GO component: cytoplasm (IDA)
Domains: Phosphatidylinositol transfer protein; START-like domain

The entry described above is PITPNC1, phosphatidylinositol transfer protein, cytoplasmic 1 (Homo sapiens).